Reaction: 19-Hydroxytetrangulol <-> 19-Hydroxy-8-O-methyltetrangulol (SABIO-RK)
Pathways: Biosynthesis of type II polyketide products
KEGG Reaction: R06654